Organism: Homo sapiens
Source: Almen2009, classes

Members (23):
TAS2R1, TAS2R10, TAS2R13, TAS2R16, TAS2R19, TAS2R20, TAS2R3, TAS2R30, TAS2R31, TAS2R38, TAS2R39, TAS2R4, TAS2R40, TAS2R41, TAS2R42, TAS2R43, TAS2R46, TAS2R5, TAS2R50, TAS2R60, TAS2R7, TAS2R8, TAS2R9

Category: GPCR;TAS2R